Deoxycytosine
KEGG compound C02026
Also called: 2'-Deoxycytosine

## Properties
* Formula: C4H7N3
* Exact mass: 97.0640
* Mol weight: 97.12

## Cross-references
* CAS: 19408-86-7
* PubChem: 5120
* NIKKAJI: J2.735.380K
